Vps54 mouse PMID:10952021
GO-CAM causal activity model. Organism: Mus musculus.
Gene products: Vps54

Activities:
1. activity of Vps54 [PMID 10952021]
   occurs in: spinal cord [PMID 10952021]
   part of: gene expression [PMID 10952021]

2. activity of Vps54 [PMID 10952021]
   occurs in: spinal cord [PMID 10952021]
   part of: thrombin-activated receptor signaling pathway [PMID 10952021]

3. activity of Vps54 [PMID 10952021]
   part of: motor neuron apoptotic process [PMID 10952021]